Metagenomic Reveals the Role of Autochthonous Debaryomyces hansenii in the Fermentation and Flavor Formation of Dry Sausage
Metagenomic Reveals the Role of Autochthonous Debaryomyces hansenii in the Fermentation and Flavor Formation of Dry Sausage. Qian Chen, et al. Foods. 2025 Jan;14(1). PMC11720425, F5

Predicted metabolic pathway network for the volatile compound formation of dry sausages
